EC 6.3.2.8: UDP-N-acetylmuramate-L-alanine ligase (BRENDA) (part 3 of 3)
Reaction: ATP + UDP-N-acetyl-alpha-D-muramate + L-alanine = ADP + phosphate + UDP-N-acetyl-alpha-D-muramoyl-L-alanine

Hameed P, S.; Manjrekar, P.; Chinnapattu, M.; Humnabadkar, V.; Shanbhag, G.; Kedari, C.; Mudugal, N.V.; Ambady, A.; de Jonge, B.L.; Sadler, C.; Paul, B.; Sriram, S.; Kaur, P.; Guptha, S.; Raichurkar, A.; Fleming, P.; Eyermann, C.J.; McKinney, D.C.; Sambandamurthy, V.K.; Panda, M.; Ravishankar, S. Pyrazolopyrimidines establish MurC as a vulnerable target in Pseudomonas aeruginosa and Escherichia coli (2014), ACS Chem. Biol., 9, 2274-2282 .
Organisms: Escherichia coli, Pseudomonas aeruginosa, Pseudomonas aeruginosa Pae546
IC50: 0.000052 mM for (2R)-2-([4-[(5-tert-butyl-1-methyl-1H-pyrazol-3-yl)amino]-1H-pyrazolo[3,4-d]pyrimidin-6-yl]amino)-2-phenylethyl hydroxycarbamate (pH and temperature not specified in the publication) [Escherichia coli]; 0.000057 mM for (2R)-2-([4-[(5-tert-butyl-1-methyl-1H-pyrazol-3-yl)amino]-1H-pyrazolo[3,4-d]pyrimidin-6-yl]amino)-2-(3-chloropyridin-4-yl)ethan-1-ol (pH and temperature not specified in the publication) [Escherichia coli]; 0.00006 mM for (2R)-2-([4-[(5-tert-butyl-1-methyl-1H-pyrazol-3-yl)amino]-1H-pyrazolo[3,4-d]pyrimidin-6-yl]amino)-2-(3-methyl-1,2-oxazol-5-yl)ethan-1-ol (pH and temperature not specified in the publication) [Escherichia coli]; 0.00006 mM for (2R)-2-([4-[(5-tert-butyl-1-methyl-1H-pyrazol-3-yl)amino]-1H-pyrazolo[3,4-d]pyrimidin-6-yl]amino)-2-phenylethyl [2-(3-oxopyrazolidin-1-yl)ethyl]carbamate (pH and temperature not specified in the publication) [Escherichia coli]; 0.0001 mM for (2S)-2-cyclohexyl-2-[(4-[[5-(propan-2-yl)-1H-pyrazol-3-yl]amino]-1H-pyrazolo[3,4-d]pyrimidin-6-yl)amino]ethan-1-ol (pH and temperature not specified in the publication) [Pseudomonas aeruginosa]; 0.000101 mM for 2-([4-[(5-tert-butyl-1-methyl-1H-pyrazol-3-yl)amino]-1H-pyrazolo[3,4-d]pyrimidin-6-yl]amino)-2-(oxan-4-yl)ethan-1-ol (pH and temperature not specified in the publication) [Escherichia coli]; 0.000188 mM for 2-([4-[(5-tert-butyl-1-methyl-1H-pyrazol-3-yl)amino]-1H-pyrazolo[3,4-d]pyrimidin-6-yl]amino)-3-methylbutan-1-ol (pH and temperature not specified in the publication) [Escherichia coli]; 0.001 mM for (1-[4-[(5-cyclopropyl-1H-pyrazol-3-yl)amino]-1H-pyrazolo[3,4-d]pyrimidin-6-yl]piperidin-2-yl)methanol (pH and temperature not specified in the publication) [Pseudomonas aeruginosa]
Function: metabolism (the enzyme is essentially involved in the bacterial peptidoglycan biosynthesis pathway. MurC, the first of four Mur ligases, ligates L-alanine to UDP-N-acetylmuramic acid, initiating the synthesis of pentapeptide precursor) [Escherichia coli, Pseudomonas aeruginosa]; physiological function (the enzyme is essential for peptidoglycan biosynthesis. Peptidoglycan is an essential cell wall component of both gram-positive and gram-negative bacteria that protects the cytoplasmic membrane from osmotic stress) [Escherichia coli, Pseudomonas aeruginosa]
Variants: R151W (site-directed mutagenesis) [Pseudomonas aeruginosa]; Y246C (site-directed mutagenesis) [Pseudomonas aeruginosa]
Names used: MurC [Escherichia coli, Pseudomonas aeruginosa]

Humnabadkar, V.; Prabhakar, K.R.; Narayan, A.; Sharma, S.; Guptha, S.; Manjrekar, P.; Chinnapattu, M.; Ramachandran, V.; Hameed, S.P.; Ravishankar, S.; Chatterji, M. UDP-N-acetylmuramic acid L-alanine ligase (MurC) inhibition in a tolC mutant Escherichia coli strain leads to cell death (2014), Antimicrob. Agents Chemother., 58, 6165-6171 .
Organisms: Escherichia coli, Pseudomonas aeruginosa
Natural substrates and products: ATP + UDP-N-acetyl-alpha-D-muramate + L-alanine -> ADP + phosphate + UDP-N-acetyl-alpha-D-muramoyl-L-alanine [Escherichia coli, Pseudomonas aeruginosa]
Substrates and products: ATP + UDP-N-acetyl-alpha-D-muramate + L-alanine -> ADP + phosphate + UDP-N-acetyl-alpha-D-muramoyl-L-alanine (determination by phosphate detection using malachite green reagent) [Escherichia coli, Pseudomonas aeruginosa]
Cofactors: ATP [Escherichia coli, Pseudomonas aeruginosa]
Metals and ions: Mg2+ (required) [Escherichia coli, Pseudomonas aeruginosa]
Inhibitors (-): (2R)-2-((4-[(5-tert-butyl-1-methyl-1H-pyrazol-3-yl)amino]-1H-pyrazolo[3,4-d]pyrimidin-6-yl)amino)-3-cyclohexylpropan-1-ol (a pyrazolopyrimidine, is a potent inhibitor of the enzyme and is active against an efflux pump mutant of Escherichia coli, but cellular activity against Escherichia coli is not observed. MIC values for (2R)-2-((4-[(5-tert-butyl-1-methyl-1H-pyrazol-3-yl)amino]-1H-pyrazolo[3,4-d]pyrimidin-6-yl)amino)-3-cyclohexylpropan-1-ol are 0.2 mM for wild-type Escherichia coli and 0.0125 for Escherichia coli tolC mutant) [Escherichia coli]; (2R)-2-((4-[(5-tert-butyl-1-methyl-1H-pyrazol-3-yl)amino]-1H-pyrazolo[3,4-d]pyrimidin-6-yl)amino)-3-cyclohexylpropan-1-ol (a pyrazolopyrimidine, is a potent inhibitor of the enzyme and is active against an efflux pump mutant of Pseudomonas aeruginosa, but cellular activity against Pseudomonas aeruginosa is not observed. MIC values for (2R)-2-((4-[(5-tert-butyl-1-methyl-1H-pyrazol-3-yl)amino]-1H-pyrazolo[3,4-d]pyrimidin-6-yl)amino)-3-cyclohexylpropan-1-ol are over 0.2 mM for wild-type Pseudomonas aeruginosa and 0.0065 mM against the Pseudomonas aeruginosa mutant strain DELTAmexADCDXY) [Pseudomonas aeruginosa]
IC50: 0.0000007 mM for (2R)-2-((4-[(5-tert-butyl-1-methyl-1H-pyrazol-3-yl)amino]-1H-pyrazolo[3,4-d]pyrimidin-6-yl)amino)-3-cyclohexylpropan-1-ol (pH 8.0, 25°C, recombinant enzyme) [Pseudomonas aeruginosa]; 0.000012 mM for (2R)-2-((4-[(5-tert-butyl-1-methyl-1H-pyrazol-3-yl)amino]-1H-pyrazolo[3,4-d]pyrimidin-6-yl)amino)-3-cyclohexylpropan-1-ol (pH 8.0, 25°C, recombinant enzyme) [Escherichia coli]
Function: malfunction (UDP-N-acetylmuramic acid L-alanine ligase (MurC) inhibition in a tolC mutant Escherichia coli strain leads to cell death. The mutant strain shows accumulation of the MurC substrate and a decrease in the level of product upon treatment with (2R)-2-((4-[(5-tert-butyl-1-methyl-1H-pyrazol-3-yl)amino]-1H-pyrazolo[3,4-d]pyrimidin-6-yl)amino)-3-cyclohexylpropan-1-ol, indicating inhibition of MurC enzyme in these cells. Overexpression of wild-type MurC in the Escherichia coli tolC mutant leads to an increase in the compound A MIC by over 16fold, establishing a correlation between MurC inhibition and cellular activity) [Escherichia coli]
pH optimum: 8 (assay at) [Escherichia coli, Pseudomonas aeruginosa]
Temperature optimum: 25 °C (assay at) [Escherichia coli, Pseudomonas aeruginosa]
Cloning: gene murC, overexpression of wild-type MurC in the Escherichia coli tolC mutant [Escherichia coli]
Names used: MurC [Escherichia coli, Pseudomonas aeruginosa]; UDP-N-acetylmuramic acid L-alanine ligase [Escherichia coli, Pseudomonas aeruginosa]

Naqvi, K.F.; Patin, D.; Wheatley, M.S.; Savka, M.A.; Dobson, R.C.; Gan, H.M.; Barreteau, H.; Blanot, D.; Mengin-Lecreulx, D.; Hudson, A.O. Identification and partial characterization of a novel UDP-N-acetylenolpyruvoylglucosamine reductase/UDP-N-acetylmuramate L-alanine ligase fusion enzyme from Verrucomicrobium spinosum DSM 4136(T) (2016), Front. Microbiol., 7, 362 .
Organisms: Verrucomicrobium spinosum, Verrucomicrobium spinosum DSM 4136
Natural substrates and products: ATP + UDP-N-acetyl-alpha-D-muramate + L-alanine -> ADP + phosphate + UDP-N-acetyl-alpha-D-muramoyl-L-alanine [Verrucomicrobium spinosum, Verrucomicrobium spinosum DSM 4136]
Substrates and products: ATP + UDP-N-acetyl-alpha-D-muramate + glycine -> ADP + phosphate + UDP-N-acetyl-alpha-D-muramoyl-glycine (reduced activity with glycine compared to L-alanine) [Verrucomicrobium spinosum, Verrucomicrobium spinosum DSM 4136]; ATP + UDP-N-acetyl-alpha-D-muramate + L-serine -> ADP + phosphate + UDP-N-acetyl-alpha-D-muramoyl-L-serine (reduced activity with L-serine compared to L-alanine) [Verrucomicrobium spinosum, Verrucomicrobium spinosum DSM 4136]; in contrast to the UDP-N-acetylmuramate:L-alanine ligase (MurC) activity, the activity of the UDP-N-acetylenolpyruvoylglucosamine reductase (MurB, EC 1.3.1.98) cannot be detected in vitro [Verrucomicrobium spinosum, Verrucomicrobium spinosum DSM 4136]
Cofactors: ATP [Verrucomicrobium spinosum]
Metals and ions: Mg2+ (required, optimal at 10 mM for the UDP-N-acetylmuramate:L-alanine ligase activity of MurB/CVs) [Verrucomicrobium spinosum]
KM: 0.025 mM for L-alanine (pH 9.0, 37°C, recombinnant enzyme MurB/CVs) [Verrucomicrobium spinosum]; 0.09 mM for UDP-N-acetyl-alpha-D-muramate (pH 9.0, 37°C, recombinant enzyme MurB/CVs) [Verrucomicrobium spinosum]; 0.47 mM for ATP (pH 9.0, 37°C, recombinant enzyme MurB/CVs) [Verrucomicrobium spinosum]
Function: evolution (the ORF with the locus tag VspiD_010100018130, encodes the enzymes UDP-N-acetylenolpyruvoylglucosamine reductase (MurB, EC 1.3.1.98) and UDP-N-acetylmuramate:L-alanine ligase (MurC), i.e. MurB/CVs, DNA and amino acid sequence determination and analysis, this fusion enzyme can only be identified in specific lineages within the Verrucomicrobia phylum. Unusual MurB and MurC composition is prevalent in currently sequenced members of Verrucomicrobia) [Verrucomicrobium spinosum]; metabolism (the enzyme MurB/CVs is involved in the cytoplasmic steps of peptidoglycan biosynthesis catalyzing the second and third step of the pathway, overview) [Verrucomicrobium spinosum]; physiological function (the fusion gene encoding MurB/CVs is able to complement Escherichia coli murB and murC temperature-sensitive mutants) [Verrucomicrobium spinosum]
Localisation: cytoplasm [Verrucomicrobium spinosum]
Subunits: enzyme domain organization, overview [Verrucomicrobium spinosum]
pH optimum: 9 (UDP-N-acetylmuramate:L-alanine ligase activity of MurB/CVs) [Verrucomicrobium spinosum]
Temperature optimum: 44-46 °C (UDP-N-acetylmuramate:L-alanine ligase activity of MurB/CVs) [Verrucomicrobium spinosum]
Cloning: the ORF with the locus tag VspiD_010100018130, encodes the enzymes UDP-N-acetylenolpyruvoylglucosamine reductase (MurB) and UDP-N-acetylmuramate:L-alanine ligase (MurC), i.e. MurB/CVs, DNA and amino acid sequence determination and analysis, phylogenetic analysis, this fusion enzyme can only be identified in specific lineages within the Verrucomicrobia phylum. The fusion gene is able to functionally complement Escherichia coli murB and murC temperature-sensitive mutants, recombinant expression of His-tagged enzyme BurB/CVs in Escherichia coli strain Rosetta (DE3) pLysS [Verrucomicrobium spinosum]
Purification: recombinant His-tagged enzyme BurB/CVs from Escherichia coli strain Rosetta (DE3) pLysS by nickel affinity chromatography, diaylsis, and ultrafiltration [Verrucomicrobium spinosum]
Application: drug development (the enzymes involved in synthesizing the bacterial cell wall are attractive targets for the design of antibacterial compounds, since this pathway is essential for bacteria and is absent in animals, particularly humans) [Verrucomicrobium spinosum]
Names used: MurB/CVs [Verrucomicrobium spinosum]; UDP-N-acetylenolpyruvoylglucosamine reductase/UDP-N-acetylmuramate: L-alanine ligase [Verrucomicrobium spinosum]; UDP-N-acetylmuramate:L-alanine ligase [Verrucomicrobium spinosum]

Videau, P.; Rivers, O.S.; Ushijima, B.; Oshiro, R.T.; Kim, M.J.; Philmus, B.; Cozy, L.M. Mutation of the murC and murB genes impairs heterocyst differentiation in Anabaena sp. strain PCC 7120 (2016), J. Bacteriol., 198, 1196-1206 .
Organisms: Nostoc sp. PCC 7120 = FACHB-418, Nostoc sp. PCC 7120 = FACHB-418 SAG 25.82 / UTEX 2576
Protein: murC (Q8YM75) [Nostoc sp. PCC 7120 = FACHB-418, Nostoc sp. PCC 7120 = FACHB-418 SAG 25.82 / UTEX 2576]
Natural substrates and products: ATP + UDP-N-acetyl-alpha-D-muramate + L-alanine -> ADP + phosphate + UDP-N-acetyl-alpha-D-muramoyl-L-alanine [Nostoc sp. PCC 7120 = FACHB-418, Nostoc sp. PCC 7120 = FACHB-418 SAG 25.82 / UTEX 2576]
Cofactors: ATP [Nostoc sp. PCC 7120 = FACHB-418]
Metals and ions: Mg2+ (required) [Nostoc sp. PCC 7120 = FACHB-418]
Function: malfunction (mutation of the gene murC impairs heterocyst differentiation in Nostoc sp. PCC 7120. Gene murC depletion leads to aberrant expression of patS in all cells of the filament) [Nostoc sp. PCC 7120 = FACHB-418]; metabolism (enzyme MurC catalyzes the third step in peptidoglycan biosynthesis) [Nostoc sp. PCC 7120 = FACHB-418]; physiological function (the enzyme is important in peptidoglycan biosynthesis. Heterocyst development has been shown to require proper peptidoglycan remodeling. Determination of a direct link between peptidoglycan synthesis and the maintenance of a biological pattern in a multicellular organism. Nostoc sp. PCC 7120 differentiates a periodic pattern of specialized heterocyst cells, requiring peptidoglycan synthesis by the murine ligase genes murC (alr5065) and murB (alr5066) for maintenance of patterned gene expression, filament integrity, and overall development, overview) [Nostoc sp. PCC 7120 = FACHB-418]
Variants: screening and identification of a transposon mutant impaired in diazotrophic growth, the mutant strain contains a transposon insertion at nucleotide position -476 relative to the annotated translational start site of gene alr5065. The mutant, designated C6, is unable to grow diazotrophically and displays a deficit in heterocyst differentiation, producing 4.5% heterocysts compared to the 9% produced by the wild type. Proper heterocyst production is restored in mutant C6 when the mutation is complemented with both alr5065 and alr5066, encoding enzymes MurC and MurB, as PpetE-murC/B (pPJAV328) in the presence of copper, but not when either gene is introduced individually, which suggests that alr5065 and alr5066 may be in an operon and the transposon insertion affectes the expression of both genes. After repeated rounds of subculturing, C6 loses viability and ceases to grow in culture. Generation of murC mutant strain UHM351, in which murC is inactivated by pPJAV309, phenotype, overview [Nostoc sp. PCC 7120 = FACHB-418]
Names used: alr5065 [Nostoc sp. PCC 7120 = FACHB-418]; MurC [Nostoc sp. PCC 7120 = FACHB-418]; UDP-N-acetylmuramate:L-alanine ligase [Nostoc sp. PCC 7120 = FACHB-418]